AngII-activated PP2A downregulate eNOS phosphorylation via the Nox/ROS signaling pathway
Angiotensin II Decreases Endothelial Nitric Oxide Synthase Phosphorylation via AT1R Nox/ROS/PP2A Pathway. Jing Ding, et al. Front Physiol. 2020;11:566410. PMC7580705, F5

Schematic diagram of AngII-activated PP2A downregulate eNOS phosphorylation via the Nox/ROS signaling pathway.

Text mining of the figure suggests these Homo sapiens genes: NLRP1, PPP2CA
